Paraoxon
Mesocricetus auratus, Comparative Toxicogenomics Database, MeSH D010261

Paraoxon results in decreased activity of protein:
- BCHE (PMID 4631366)
